Organism: Bordetella parapertussis (strain 12822 / ATCC BAA-587 / NCTC 13253)

Sub-pathway: L-tryptophan from chorismate
Step 2 of 5: Anthranilate phosphoribosyltransferase, gene trpD (BPP4158), UniProt Q7W388, EC 2.4.2.18
  N-(5-phospho-beta-D-ribosyl)anthranilate + diphosphate = 5-phospho-alpha-D-ribose 1-diphosphate + anthranilate [RHEA:11768]
  Cofactors: Mg(2+)
  Evidence for the pathway: by sequence model
Step 3 of 5: N-(5'-phosphoribosyl)anthranilate isomerase, gene trpF (BPP1951), UniProt Q7W923, EC 5.3.1.24
  N-(5-phospho-beta-D-ribosyl)anthranilate = 1-(2-carboxyphenylamino)-1-deoxy-D-ribulose 5-phosphate [RHEA:21540]
  Evidence for the pathway: by sequence model
Step 4 of 5: Indole-3-glycerol phosphate synthase, gene trpC (BPP4159), UniProt Q7W387, EC 4.1.1.48
  1-(2-carboxyphenylamino)-1-deoxy-D-ribulose 5-phosphate + H(+) = (1S,2R)-1-C-(indol-3-yl)glycerol 3-phosphate + CO2 + H2O [RHEA:23476]
  Evidence for the pathway: by sequence model
Step 5 of 5: Tryptophan synthase alpha chain, gene trpA (BPP3322), UniProt Q7W5G9, EC 4.2.1.20
  (1S,2R)-1-C-(indol-3-yl)glycerol 3-phosphate + L-serine = D-glyceraldehyde 3-phosphate + L-tryptophan + H2O [RHEA:10532]
  Function: The alpha subunit is responsible for the aldol cleavage of indoleglycerol phosphate to indole and glyceraldehyde 3-phosphate.
  Evidence for the pathway: by sequence model
Step 5 of 5: Tryptophan synthase beta chain, gene trpB (BPP3323), UniProt Q7W5G8, EC 4.2.1.20
  (1S,2R)-1-C-(indol-3-yl)glycerol 3-phosphate + L-serine = D-glyceraldehyde 3-phosphate + L-tryptophan + H2O [RHEA:10532]
  Cofactors: pyridoxal 5'-phosphate
  Evidence for the pathway: by sequence model

Pathway: L-tryptophan biosynthesis (amino-acid biosynthesis) in Bordetella parapertussis (strain 12822 / ATCC BAA-587 / NCTC 13253).
